microRNA: hsa-miR-633
Species: Mus musculus
Database: miRTarBase
Content: experimentally tested microRNA to target interactions; genes are those of the organism named

Weak evidence from HITS-CLIP聽, PMID 24038734 (1):
- Klf6 (Kruppel-like transcription factor 6)
